Relations of Homo sapiens AIRIM in Comparative Toxicogenomics Database, through Pathway Commons

AIRIM is affected by 17beta-estradiol [PMID 31614463]; 2,3,7,8-tetrachlorodibenzodioxine [PMID 20106945, 21632981]; 2-palmitoylglycerol [PMID 37199045]; Delta(9)-tetrahydrocannabinol [PMID 29691375]; acrolein [PMID 32699268]; alpha-pinene [PMID 32699268]; aristolochic acid A [PMID 33212167]; benzo[a]pyrene [PMID 27901495]; bisphenol A [PMID 31601247]; bortezomib [PMID 20977926]; cyclosporin A [PMID 20106945]; fulvestrant [PMID 31601247]; hydrogen peroxide [PMID 18951874]; ozone [PMID 32699268]; silicon dioxide [PMID 25895662]; sunitinib [PMID 31533062]; valproic acid [PMID 29154799]; volatile organic compound [PMID 32699268].